Relations of Homo sapiens TRAF4 in PhosphoSitePlus, through Pathway Commons

TRAF4 has its phosphorylation controlled by CHUK [PMID 18669648, 19276368, 19351860, 19664994, 19664995, 19690332 and 16 more].